Causal activity model. Organism: Mus musculus.

1. activity of Smn1 [direct assay: PMID 26792401]
   is causally upstream of or within response to xenobiotic stimulus [direct assay: PMID 26792401]
2. activity of Abcb1a [direct assay: PMID 26792401]
   is causally upstream of or within step 3 (xenobiotic transport) [direct assay: PMID 26792401]
3. xenobiotic transport
   input: bortezomib [PMID 26792401]
4. activity of Abcb1a [genetic interaction: PMID 26792401]
   is causally upstream of or within step 5 (response to xenobiotic stimulus) [genetic interaction: PMID 26792401]
5. response to xenobiotic stimulus
   input: bortezomib [PMID 26792401]
6. activity of Abcb1b [genetic interaction: PMID 26792401]
   is causally upstream of or within step 7 (response to xenobiotic stimulus) [genetic interaction: PMID 26792401]
7. response to xenobiotic stimulus
   input: bortezomib [PMID 26792401]
8. activity of Abcg2 [genetic interaction: PMID 26792401]
   is causally upstream of or within step 9 (response to xenobiotic stimulus) [genetic interaction: PMID 26792401]
9. response to xenobiotic stimulus
   input: bortezomib [PMID 26792401]
10. activity of Abcb1a [genetic interaction: PMID 26792401]
   is causally upstream of or within proteasomal protein catabolic process [genetic interaction: PMID 26792401]
11. activity of Abcb1b [genetic interaction: PMID 26792401]
   is causally upstream of or within proteasomal protein catabolic process [genetic interaction: PMID 26792401]
12. activity of Abcg2 [genetic interaction: PMID 26792401]
   is causally upstream of or within proteasomal protein catabolic process [genetic interaction: PMID 26792401]

Gene products: Abcb1a, Abcb1b, Abcg2, Smn1

Model: Abcg2, Smn1, Abcb1a, Abcb1b mouse PMID:26792401